Calcium-mediated neuronal ROS production and energy imbalance
Homo sapiens pathway, WikiPathways WP5652
Classified as: long term potentiation

Molecular Adverse Outcome Pathway for AOP 26, "Calcium-mediated neuronal ROS production and energy imbalance". Key Event nodes and the relationships between them are from AOP-Wiki RDF 97191db (2026-08-01); the green pathway nodes are the molecular pathways mapped to each Key Event and approved in the molAOP Builder (snapshot 2026-08-13).

How the pathway is wired:
- KE51: Inhibition, Ca++ ATPase -> KE50: Increase, Ca++ (intracellular)
- KE50: Increase, Ca++ (intracellular) is linked to [Calcium regulation in cardiac cells]
- KE50: Increase, Ca++ (intracellular) -> KE178: Mitochondrial electron transport chain, disrupted
- KE178: Mitochondrial electron transport chain, disrupted is linked to [Electron transport chain: OXPHOS system in mitochondria]
- KE178: Mitochondrial electron transport chain, disrupted is linked to [Mitochondrial complex I assembly model OXPHOS system]
- KE178: Mitochondrial electron transport chain, disrupted -> KE40: Mitochondrial ATP production, decreased
- KE178: Mitochondrial electron transport chain, disrupted -> KE1115: Increase, Reactive oxygen species
- KE40: Mitochondrial ATP production, decreased is linked to [AMP-activated protein kinase signaling]
- KE40: Mitochondrial ATP production, decreased is linked to [Mitochondrial gene expression]
- KE40: Mitochondrial ATP production, decreased is linked to [Mitochondrial beta-oxidation]
- KE1115: Increase, Reactive oxygen species is linked to [Oxidative stress response]
- KE1115: Increase, Reactive oxygen species is linked to [Molecular pathway for oxidative stress]
- KE1115: Increase, Reactive oxygen species -> KE1392: Increase, Oxidative Stress
- KE1115: Increase, Reactive oxygen species -> KE193: Decreased, Nitric Oxide
- KE1392: Increase, Oxidative Stress is linked to [Oxidative damage response]
- KE1392: Increase, Oxidative Stress is linked to [Oxidative stress response]
- KE1392: Increase, Oxidative Stress is linked to [Molecular pathway for oxidative stress]
- KE193: Decreased, Nitric Oxide is linked to [Effects of nitric oxide]
- KE193: Decreased, Nitric Oxide -> KE166: Decreased, Long-term potentiation (LTP)

Linked pathways: Molecular pathway for oxidative stress; Mitochondrial complex I assembly model OXPHOS system; Calcium regulation in cardiac cells; Electron transport chain: OXPHOS system in mitochondria; Oxidative damage response; AMP-activated protein kinase signaling; Mitochondrial gene expression; Mitochondrial beta-oxidation; Oxidative stress response; Effects of nitric oxide
Notes on components:
- [Molecular pathway for oxidative stress]: molAOP Builder mapping: high confidence, other connection; assessment relationship=None, basis=None, specificity=None, coverage=None; approved 2026-03-03T08:48:52.213466
- [Mitochondrial complex I assembly model OXPHOS system]: molAOP Builder mapping: high confidence, causative connection; assessment relationship=causative, basis=known, specificity=includes, coverage=keysteps; approved 2026-08-11T11:44:49.558899
- [Calcium regulation in cardiac cells]: molAOP Builder mapping: medium confidence, other connection; assessment relationship=bidirectional, basis=likely, specificity=includes, coverage=keysteps; approved 2026-08-11T11:43:46.733175
- [Molecular pathway for oxidative stress]: molAOP Builder mapping: high confidence, responsive connection; assessment relationship=None, basis=None, specificity=None, coverage=None; approved 2026-03-03T08:48:46.883531
- [Electron transport chain: OXPHOS system in mitochondria]: molAOP Builder mapping: high confidence, responsive connection; assessment relationship=None, basis=None, specificity=None, coverage=None; approved 2026-03-16T14:13:58.705415
- [Oxidative damage response]: molAOP Builder mapping: high confidence, responsive connection; assessment relationship=responsive, basis=known, specificity=includes, coverage=minor; approved 2026-07-29T16:47:55.081287
- [AMP-activated protein kinase signaling]: molAOP Builder mapping: medium confidence, responsive connection; assessment relationship=responsive, basis=likely, specificity=includes, coverage=minor; approved 2026-08-13T12:32:00.095228
- [Mitochondrial gene expression]: molAOP Builder mapping: high confidence, causative connection; assessment relationship=None, basis=None, specificity=None, coverage=None; approved 2026-02-25T12:29:33.602913
- [Mitochondrial beta-oxidation]: molAOP Builder mapping: high confidence, causative connection; assessment relationship=None, basis=None, specificity=None, coverage=None; approved 2026-03-16T14:14:55.641134
- [Oxidative stress response]: molAOP Builder mapping: high confidence, responsive connection; assessment relationship=None, basis=None, specificity=None, coverage=None; approved 2026-03-03T11:59:04.831564
- [Oxidative stress response]: molAOP Builder mapping: high confidence, responsive connection; assessment relationship=responsive, basis=known, specificity=includes, coverage=keysteps; approved 2026-07-29T16:51:24.933445
- [Effects of nitric oxide]: molAOP Builder mapping: high confidence, causative connection; assessment relationship=causative, basis=known, specificity=specific, coverage=keysteps; approved 2026-08-11T11:44:20.320141
References:
- Martens M et al. (2022) Providing Adverse Outcome Pathways from the AOP-Wiki in a Semantic Web Format to Increase Usability and Accessibility of the Content Appl In Vitro Toxicol. PMID 35388368
- Martens M et al. (2018) Introducing WikiPathways as a Data-Source to Support Adverse Outcome Pathways for Regulatory Risk Assessment of Chemicals and Nanomaterials Front Genet. PMID 30622555